cGMP-dependent 3',5'-cyclic phosphodiesterase (gene PDE2A, UniProt O00408, HMDBP00617, locus 11q13.4); also called CGS-PDE, Cyclic GMP-stimulated phosphodiesterase, cGSPDE

Organism: Homo sapiens
EC: 3.1.4.17
Location: Membrane; Peripheral membrane protein (Potential)
General function: Involved in catalytic activity
Specific function: Cyclic nucleotide phosphodiesterase with a dual-specificity for the second messengers cAMP and cGMP, which are key regulators of many important physiological processes.
Domains: PDEase_I (PF00233), GAF (PF01590)

Reactions:
Nucleoside 3',5'-cyclic phosphate + Water = nucleoside 5'-phosphate (experimental data)
Cyclic AMP + Water = Adenosine monophosphate (experimental data; R00191)
Cyclic GMP + Water = Guanosine monophosphate (experimental data; R01234)

Associated metabolites:
Cyclic AMP; Adenosine monophosphate; Cyclic GMP; Guanosine monophosphate; Water; Sildenafil; Tofisopam (PMID 20967473)

Pathways:
Morphine addiction (map05032); Purine metabolism (map00230)

Gene Ontology:
Biological process: cellular response to drug; cAMP-mediated signaling; protein targeting to mitochondrion; negative regulation of transcription from RNA polymerase II promoter; cellular response to granulocyte macrophage colony-stimulating factor stimulus; cellular response to transforming growth factor beta stimulus; blood coagulation; positive regulation of inflammatory response; cAMP catabolic process; cGMP catabolic process; cGMP-mediated signaling; positive regulation of vascular permeability; negative regulation of vascular permeability; negative regulation of protein import into nucleus, translocation; negative regulation of cAMP biosynthetic process; establishment of endothelial barrier; cellular response to mechanical stimulus; cellular response to cGMP; monocyte differentiation; cellular response to macrophage colony-stimulating factor stimulus
Cellular component: endoplasmic reticulum; plasma membrane; mitochondrial matrix; cytosol; nucleus; membrane raft; Golgi apparatus; perinuclear region of cytoplasm; presynaptic membrane
Function: hydrolase activity, acting on ester bonds; catalytic activity; hydrolase activity; phosphoric ester hydrolase activity; phosphoric diester hydrolase activity; 3',5'-cyclic-nucleotide phosphodiesterase activity; cyclic-nucleotide phosphodiesterase activity
Molecular function: cGMP binding; cGMP-stimulated cyclic-nucleotide phosphodiesterase activity; cAMP binding; drug binding; calcium channel activity; metal ion binding
Process: biological regulation; regulation of biological process; regulation of cellular process; signal transduction

References:
PMID 19369195, PMID 9210593, PMID 15938621, PMID 19828435